MNXR172904: trans-aconitate 3-methyltransferase

Reaction: 2-(1-Methylethylidine)succinate + (S)-S-adenosyl-L-methionine = S-adenosyl-L-homocysteine + Unknown
Not balanced or not checked.
Compounds:
- 2-(1-Methylethylidine)succinate (MNXM1100227; sabiorkM:31182)
- (S)-S-adenosyl-L-methionine (MNXM1363766; chebi:142094), C15H23N6O5S, charge 1, SMILES C[S@@+](CC[C@H]([NH3+])C(=O)[O-])C[C@H]1O[C@@H](N2C=NC3=C2N=CN=C3N)[C@H](O)[C@@H]1O
- S-adenosyl-L-homocysteine (MNXM1102167; chebi:57856), C14H20N6O5S, charge 0, SMILES NC1=NC=NC2=C1N=CN2[C@@H]1O[C@H](CSCC[C@H]([NH3+])C(=O)[O-])[C@@H](O)[C@H]1O
- Unknown (MNXM1104963; sabiorkM:7)
EC numbers: 2.1.1.145 (trans-aconitate 3-methyltransferase)

The same reaction in each source database:
- SABIO-RK 15131: S-Adenosyl-L-methionine + 2-(1-Methylethylidine)succinate = Unknown + S-Adenosyl-L-homocysteine
